Class: enzyme

Ligands:
1. Approved drug: vorinostat (inhibitor, inhibition; pKi 7.4; human; PMID 20451378)
2. KA1010 (inhibitor, inhibition; pIC50 6.2; human; PMID 27222932)
3. SS-208 (inhibitor, inhibition; pIC50 5.3; human; PMID 31414801)
4. fimepinostat (inhibitor, inhibition; pIC50 8.3; human; PMID 22693356)
5. quisinostat (inhibitor, inhibition; pIC50 9.4; human; PMID 19861438)

Target: histone deacetylase 11
Family: Histone deacetylases (HDACs)
Genes: human HDAC11; mouse Hdac11; rat Hdac11